ABCG1
Organism: Homo sapiens
Protein name: ATP-binding cassette sub-family G member 1

Ligands in cell-cell communication lists:
- Cholesterol: listed by MetaLinksDB; metabolite activation; score 994